Possible Homo sapiens genes, matched automatically to the figure's text: TLR7, TLR8, TLR9, MYD88, EEA1, TIRAP, BTK

Caption: Druggable toll-like receptor (TLR) cascades. Drug–pathway interactions within TLR cascades associated with definitions of remission in systemic lupus erythematosus (DORIS) remission (from: https://idg.reactome.org, with modifications); only selected parts of pathways are shown, and irrelevant pathways or parts of pathways are omitted. The complete pathways are detailed in online supplemental figure S2. Panel A depicts TLR 7/8 and TLR9 pathways; pathway–drug interactions with TLR7 and TLR9 are highlighted with red squares (the number of related drugs is indicated) and demonstrated in panels B and C. Parts of the MyD88:MAL(TIRAP) cascade initiated on the plasma membrane belonging to the druggable TLR cascades are detailed in panel D; this cascade constitutes the terminal effector of TLR2, TLR5, and TLR10 pathways. Within this pathway, Bruton tyrosine kinase (BTK) is a key druggable component, whose inhibitors are shown in panel E
Paper: Molecular characterisation of lupus low disease activity state (LLDAS) and DORIS remission by whole-blood transcriptome-based pathways in a pan-European systemic lupus erythematosus cohort. Ioannis Parodis, et al. Ann Rheum Dis. 2024 Jul;83(7). PMC11187369, F4
Pathway figure: Druggable toll-like receptor (TLR) cascades
